Text mining of the figure suggests these Homo sapiens genes: GSDMD, DIABLO, IL1B, NLRP3

Caption: The pathophysiological roles of extracellular histones in the endothelium. Extracellular histones, released during cell death, act as damage‐associated molecular patterns (DAMPs) and play a pivotal role in mediating endothelial dysfunction. These histones bind to pattern recognition receptors, such as Toll‐like receptors TLR2 and TLR4, activating downstream signaling pathways including NF‐κB. This activation promotes the transcription of pro‐inflammatory cytokines and components of the NLRP3 inflammasome. Once NLRP3 is upregulated, cellular stressors such as potassium efflux (K+) and increased reactive oxygen species (ROS) trigger inflammasome oligomerization. This leads to the activation of caspase‐1 and the release of mature IL‐1β and IL‐18, key mediators of hyperinflammation, and induces pyroptosis. Concurrently, extracellular histones increase membrane permeability to calcium ions (Ca2+), which exacerbates mitochondrial dysfunction and further amplifies ROS production. ROS contribute to the activation of the Second Mitochondria‐derived Activator of Caspases (SMAD/Diablo), promoting the intrinsic apoptotic pathway through caspase activation. Moreover, internalized histones can directly disrupt the mitochondrial membrane potential, intensifying ROS generation and reinforcing both apoptotic and pyroptotic pathways. Together, these mechanisms highlight the multifaceted cytotoxic and proinflammatory roles of extracellular histones in endothelial injury. Created in BioRender. García‐Gimenez, J. (2025) Created in BioRender. García‐Gimenez, J. (2025) https://BioRender.com/wo4c8db
Paper: Circulating histones as clinical biomarkers in critically ill conditions. José Luis García‐Gimenez, et al. FEBS Lett. 2025 Jun 17;599(22). PMC12643065, F2
Pathway figure: Pathophysiological roles of extracellular histones in the endothelium
